Pathway: UMP biosynthesis via de novo pathway
Organism: Tropheryma whipplei (strain TW08/27) (Whipple's bacillus)

Class: Pyrimidine metabolism

Sub-pathway: UMP from orotate
Step 1 of 2: Orotate phosphoribosyltransferase, gene pyrE (TW755), UniProt Q83H88, EC 2.4.2.10
  orotidine 5'-phosphate + diphosphate = orotate + 5-phospho-alpha-D-ribose 1-diphosphate [RHEA:10380]
  Cofactors: Mg(2+)
  Evidence for the pathway: by sequence model
